Pathway figure: Drug Inhibition Profile Prediction for NFKB Pathway in Multiple Myeloma
Paper: Drug Inhibition Profile Prediction for NFκB Pathway in Multiple Myeloma. Huiming Peng, et al. PLoS One. 2011;6(3):e14750. PMC3051063, F3

Caption: Based on the different functions of components in the pathway, the whole system can be divided into four sub-systems. Different sub-systems in the pathway are shown in different colors. Yellow represents the TNFα receptor sub-system, pink represents the IKK phosphorylation cascade sub-system, green represents the cytoplasmic IKK-IκB-NFκB sub-system, and blue represents the nuclear IκB-NFκB sub-system, respectively. All of the model parameters are also shown at the side of the corresponding reaction arrows, and the symbols are chosen based on the different meanings, for example, symbol ‘a’ means association or binding rate, ‘d’ means dissociation rate, ‘c’ means catalysis rate, and so on.
